MNXR121273: reaction in the MetaNetX namespace

Reaction: a [DNA ligase]-N6-(5'-adenylyl)-L-lysine + 2 H(+) + an [RNA]-3'-ribonucleoside-3'-phosphate = an [RNA ligase]-L-lysine + an [RNA]-3'-ribonucleoside-3'-(5'-diphosphoadenosine)
Mass and charge balanced.
Compounds:
- a [DNA ligase]-N6-(5'-adenylyl)-L-lysine (MNXM162645; metacycM:DNA-Ligase-L-lysine-adenylate), C16H23N7O7P*2, charge -1, SMILES [*]N[C@@H](CCCCNP(=O)([O-])OC[C@H]1O[C@@H](N2C=NC3=C(N)N=CN=C32)[C@H](O)[C@@H]1O)C([*])=O
- H(+) (MNXM1; mnx:PROTON), H, charge 1, SMILES [H+]
- an [RNA]-3'-ribonucleoside-3'-phosphate (MNXM728800; metacycM:3-Prime-Phosphate-Terminated-RNAs), C5H7O10P2*2, charge -3, SMILES [*]OP(=O)([O-])OC[C@H]1O[C@@H]([*])[C@H](O)[C@@H]1OP(=O)([O-])[O-]
- an [RNA ligase]-L-lysine (MNXM163736; metacycM:RNA-Ligase-L-lysine), C6H13N2O*2, charge 1, SMILES [*]N[C@@H](CCCC[NH3+])C([*])=O
- an [RNA]-3'-ribonucleoside-3'-(5'-diphosphoadenosine) (MNXM163737; metacycM:RNA-with-3-prime-pp-5-prime-A-cap), C15H19N5O16P3*2, charge -3, SMILES [*]OP(=O)([O-])OC[C@H]1O[C@@H]([*])[C@H](O)[C@@H]1OP(=O)([O-])OP(=O)([O-])OC[C@H]1O[C@@H](N2C=NC3=C2N=CN=C3N)[C@H](O)[C@@H]1O

The same reaction in each source database:
- MetaCyc RXN-17929: a [DNA ligase]-N6-(5'-adenylyl)-L-lysine + an [RNA]-3'-ribonucleoside-3'-phosphate + 2 H+ = an [RNA]-3'-ribonucleoside-3'-(5'-diphosphoadenosine) + an [RNA ligase]-L-lysine
